Organism: Corynebacterium glutamicum (strain R)

Sub-pathway: D-ribose 5-phosphate from beta-D-ribopyranose
Step 1 of 2: D-ribose pyranase, gene rbsD (cgR_1332), UniProt A4QDL6, EC 5.4.99.62
  beta-D-ribopyranose = beta-D-ribofuranose [RHEA:25432]
  Location: Cytoplasm
  Evidence for the pathway: by sequence model

Pathway: D-ribose degradation (carbohydrate metabolism) in Corynebacterium glutamicum (strain R).
